Complex: 5-hydroxytryptamine-3A receptor complex
Organism: Mus musculus
Complex Portal accession: CPX-274
Also called: 5-hydroxytryptamine 3A receptor complex; 5-hydroxytryptamine-gated receptor channel; 5-hydroxytryptamine-gated receptor 3A complex; 5-HT3-A receptor complex; 5HT-3A receptor complex; 5HT3-A receptor complex; 5-HT-3AR complex; 5HT3A-R complex; HT-R3A complex; HTR3A complex; Serotonin-3A receptor complex; Serotonin 3A receptor complex; Serotonin receptor 3A complex; Serotonin-gated receptor 3A complex; Serotonin-activated receptor 3A complex; 5-HT-3A receptor complex; 5-HT3A receptor complex; 5HT3A receptor complex; 5-HT-3A-R complex; 5-HT3AR complex; 5-HT3A-R complex; 5HT3AR complex; HT-R3-A complex; HTR3-A complex; Serotonin-gated receptor channel; Serotonin 3 (5-HT3) receptor; 5-hydroxytryptamine-3A ion channel receptor complex; 5-hydroxytryptamine-3A cation-selective channel receptor complex; 5-hydroxytryptamine-3A cation channel receptor complex; 5-hydroxytryptamine receptor 3A complex
Assembly: Homopentamer

Inward-rectifying, ligand-gated ion channel, which when activated by 5-hydroxytryptamine (5-HT, serotonin) causes fast neuronal depolarization and excitation or modulation of neurotransmitter release depending on their neuronal localisation (central and/or peripheral nervous system). A cation-specific, but otherwise relatively non-selective, ion channel with low conductance. Ca2+-permeability is related to subunit composition with 5HT3A homopentamers being more permeable than 5HT3A/B heteropentamers. Found pre- and post-synaptically but with different properties - pre-synaptic 5-HT3 receptors are predominantly calcium-permeant while post-synaptic receptors are permeant to Na+ and K+. Also Mg2+ permeant. Pre-synaptic depolarisations are generally slower than post-synaptic depolarisations. 5-HT3 receptors increase the frequency of spontaneous excitatory post-synaptic currents (sEPSCs) or miniature EPSCs (mEPSCs). These may be related to 5-HT3-induced depolarisation of pre-synaptic membranes and subsequent activation of cholinergic or glutamatergic neurotransmissions or evoked excitatory post-synaptic currents (eEPSCs) or spontaneous inhibitory post-synaptic currents (sIPSCs) related to GABAergic neurotransmissions post-synaptic 5-HT3 receptor activation. Due to different residues in transmembrane domain M2 of the 5-HT3A and 5-HT3B subunits the 5-HT3A/B heteromeric receptors are more efficient conductors than 5-HT3A homomeric receptors and have increased agonist and antagonist affinity. Homomeric receptors recover faster from desensitisation but are probably less prevalent in vivo. High levels of expression are found in the vagal terminals of the dorsal vagal complex, in the amygdala and the hippocampi. Lower levels of expression are found in the forebrain with lower relative expression in the striatum than the cortical regions. Involved in processes associated with emotion, cognition, memory and pain perception. Involved in ganglionic transmission in the myenteric plexus in the mucosal layer and expressed in the gastrointestinal (GI) tract serotonin mediates control over a variety of physiological functions such as the contraction/relaxation of smooth muscle, and peristaltic and secretory reflexes, directly or indirectly through intrinsic primary afferent neurons. Plays an important role in the regulation of inflammation and immune responses in the peripheral nervous system. Chaperone proteins assist assembly, modifications and export from the ER followed by transport in vesicle-like structures along microtubules to the plasma membrane where they typically form clusters in F-actin-rich regions.

Properties: Pentamer that forms a central channel. Each subunit consists of a large, N-terminal, extracellular domain, four transmembrane (TM) domains (M1-M4), of which M2 lines the channel, as well as intra- and extracellular loops connecting the TM domains and an extracellular C-terminus. Cation selectivity is determined by the M2 TM domain as well as the cytoplasmic M3-M4 loop while conductance efficiency is related to residues in the M3-M4 loop. The 5-HT3A subunits, at least, are N-glycosylated and phosphorylated in the cytoplasmic M3-M4 loop. The 5-HT3A subunit exists as different splice variants in different mammalian species, some of which are only functional in complex with canonical chains. In the 5-HT3A/B heteromer, the 5-HT3A shields the ER-retention signal of the 5-HT3B subunit allowing export of the heteromeric complex from the ER to the plasma membrane.

Gene Ontology: transmembrane transport (GO:0055085); serotonin-gated cation-selective channel activity (GO:0022850); serotonin-activated cation-selective channel complex (GO:1904602); serotonin binding (GO:0051378); serotonin receptor signaling pathway (GO:0007210)

Components:
- Htr3a (5-hydroxytryptamine receptor 3A, UniProt P23979), 5 copies

Ligands: serotonin (5-hydroxytryptamine, CHEBI:28790)
PDB structures: 6dg8, 8cc6, 8c1w, 6y5b, 8aw2, 6y5a, 8fsp, 8c1z, 8fsz, 6hin, 8c21, 8frx, 8frz, 8frw, 8fsb, 6np0, 6y59, 6y1z, 8c20, 6w1y, 6be1, 6hiq, 6w1j, 6hio, 8cc7, 6w1m, 6his, 6dg7, 4pir
EMDB maps: EMD-0227, EMD-16384, EMD-10693, EMD-21511, EMD-0228, EMD-16555, EMD-7883, EMD-7882, EMD-7088, EMD-10692, EMD-29421, EMD-16385, EMD-29422, EMD-0225, EMD-29410, EMD-29411, EMD-29409, EMD-29418, EMD-0469, EMD-15689, EMD-10691, EMD-10673, EMD-16386, EMD-21518, EMD-16387, EMD-21512, EMD-16557
Evidence: physical interaction evidence used in manual assertion (ECO:0000353); intact:EBI-16117169
References: PMID 16116092, PMID 24528238, PMID 17392525, PMID 25119048